C2b-C2c:*-C1a:C1b+C2c-C1b+C2c
KEGG reaction class RC02736 (atom-type changes at the reaction centre, the different atoms and the matched atoms)

Substrate-product pairs:
- Geranyl diphosphate / (E)-2-Methylgeranyl diphosphate

Reactions:
- S-Adenosyl-L-methionine + Geranyl diphosphate <=> S-Adenosyl-L-homocysteine + (E)-2-Methylgeranyl diphosphate (R09940)
